Ortholog: trehalose transport system permease protein
KEGG ortholog K17312
Symbol: treT

## Pathways
- ABC transporters (map02010)

## Functional classification
- KEGG Orthology (KO) > Brite Hierarchies > Protein families: signaling and cellular processes > Transporters
- Transporters > ABC transporters, prokaryotic type > Saccharide, polyol, and lipid transporters > Trehalose transporter

## Cross-references
- COG: COG1175
- TC: 3.A.1.1.15

## References
- Elferink MG et al. Sugar transport in Sulfolobus solfataricus is mediated by two families of binding protein-dependent ABC transporters. Mol Microbiol 39:1494-503 (2001) doi:10.1046/j.1365-2958.2001.02336.x
